Pathway: 5-methoxycarbonylmethyl-2-thiouridine-tRNA biosynthesis
Organism: Oryctolagus cuniculus (Rabbit)

Class: tRNA modification

Member: Elongator complex protein 1, gene ELP1, UniProt Q8WND5
  Location: Cytoplasm. Nucleus
  Function: Component of the elongator complex which is required for multiple tRNA modifications, including mcm5U (5-methoxycarbonylmethyl uridine), mcm5s2U (5-methoxycarbonylmethyl-2-thiouridine), and ncm5U (5-carbamoylmethyl uridine) (By similarity). The elongator complex catalyzes the formation of carboxymethyluridine in the wobble base at position 34 in tRNAs (By similarity). Regulates the migration and branching of projection neurons in the developing cerebral cortex, through a process depending on alpha-tubulin acetylation (By similarity). ELP1 binds to tRNA, mediating interaction of the elongator complex with tRNA (By similarity). May act as a scaffold protein that assembles active IKK-MAP3K14 complexes (IKKA, IKKB and MAP3K14/NIK) (By similarity).
  Evidence for the pathway: by similarity
